Irf1: innate immunity interactions
Curated in InnateDB. Organism: Mus musculus.

Agtr2 interacts with Irf1 (physical association; Agtr2 dna). electrophoretic mobility supershift assay, fibroblast cell line, PMID 10666420; unspecified method, PMID 7650042; unspecified method, PMID 10666420
Chuk interacts with Irf1 (physical association). anti tag coimmunoprecipitation, epithelial cell, embryonic kidney cell line, PMID 20200270
Ciita interacts with Irf1 (physical association; Irf1 dna, Ciita dna). unspecified method, PMID 14530341; chromatin immunoprecipitation assays, macrophage, ascites, PMID 18601229
Ciita interacts with Irf1 (transcriptional regulation; Ciita dna). electrophoretic mobility supershift assay, PMID 11464288
Ciita physically interacts with Irf1 (physical interaction; Ciita dna). electrophoretic mobility supershift assay, macrophage, microglial cell, PMID 11160280
Complex of 3 interactors (other modification; Nos2 dna). enzymatic reaction, macrophage, ascites, PMID 10356322
Complex of 3 interactors (physical association). anti tag coimmunoprecipitation, kidney cell line, PMID 12387893
Complex of 3 interactors (physical association; Il10 dna). chromatin immunoprecipitation assay, lymphocyte, spleen, PMID 28166218
Complex of 3 interactors (physical interaction; Nos2 dna). electrophoretic mobility supershift assay, macrophage, ascites, PMID 10356322
Complex of 3 interactors (transcriptional regulation; Ciita dna). electrophoretic mobility supershift assay, PMID 11464288
Complex of 3 interactors (transcriptional regulation; Irf1 dna, IRF8 dna, ISG15 dna). electrophoretic mobility shift assay, PMID 12055236
Complex of 3 interactors (transcriptional regulation; Nos2 dna). electrophoretic mobility supershift assay, macrophage, bone marrow, PMID 12429737
Complex of 4 interactors (other modification; Nos2 dna). electrophoretic mobility supershift assay, macrophage, ascites, PMID 10356322
Complex of 4 interactors (physical association; Irf1 dna). chromatin immunoprecipitation assay, fibroblast, embryonic fibroblast cell line, PMID 24413774
Complex of 4 interactors (physical interaction; Nos2 dna). electrophoretic mobility supershift assay, macrophage, ascites, PMID 10356322
FOXP3 interacts with Irf1 (physical association; Irf1 dna). unspecified method, PMID 18641303; affinity chromatography technology, T cell, spleen, PMID 18641303
Foxp3 interacts with Irf1 (transcriptional regulation; Irf1 dna). chromatin immunoprecipitation assays, T cell, spleen, PMID 18641303
Gbp5 interacts with Irf1 (physical association; Gbp5 dna). affinity chromatography technology, macrophage, ascites, PMID 12537697
IL12A interacts with Irf1 (physical association; IL12A dna). affinity chromatography technology, macrophage, ascites, PMID 15489234; unspecified method, PMID 14568984
IL12A interacts with Irf1 (transcriptional regulation; Irf1 dna, IL12A dna). affinity chromatography technology, macrophage, ascites, PMID 14568984
IL12B interacts with Irf1 (physical association). affinity chromatography technology, macrophage, ascites, PMID 10861061; unspecified method, PMID 9497375
IL27 interacts with Irf1 (physical association; Irf1 dna, IL27 dna). electrophoretic mobility supershift assay, dendritic cell, bone marrow, PMID 17548596
IRF2 interacts with Irf1 (physical association). electrophoretic mobility supershift assay, erythroblast, Friend erythroleukemia cell line, PMID 10321737; unspecified method, PMID 9988718
IRF8 physically interacts with Irf1 (physical interaction). electrophoretic mobility shift assay, PMID 9092512
ISG15 interacts with Irf1 (transcriptional regulation; Irf1 dna, ISG15 dna). electrophoretic mobility shift assay, PMID 12055236
Il12a interacts with Irf1 (physical association; Irf1 dna, Il12a dna). unspecified method, PMID 11698437; chromatin immunoprecipitation assays, peritoneal macrophage, PMID 14568984
Il12a interacts with Irf1 (transcriptional regulation; Il12a dna). affinity chromatography technology, macrophage, ascites, PMID 15871905; chromatin immunoprecipitation assays, macrophage, ascites, PMID 15871905
Il12b interacts with Irf1 (physical association; Irf1 dna, Il12b dna). unspecified method, PMID 12517966; affinity chromatography technology, macrophage, ascites, PMID 19487420; affinity chromatography technology, macrophage, ascites, PMID 12417340
Il12b physically interacts with Irf1 (physical interaction; Il12b as promoter). chromatin immunoprecipitation assays, peritoneal macrophage, peritoneum, PMID 12517966
Il12rb1 physically interacts with Irf1 (physical interaction; Il12rb1 dna). chromatin immunoprecipitation assays, CD4-positive, alpha-beta immature T cell, spleen, PMID 18059273
Il15 interacts with Irf1 (physical association; Il15 dna). electrophoretic mobility supershift assay, fibroblast, connective tissue, PMID 10906187
Il18 interacts with Irf1 (physical association; Il18 dna). electrophoretic mobility supershift assay, macrophage, ascites, PMID 10975835
Irf1 interacts with C1ra (transcriptional regulation; Irf1 dna, C1ra dna). electrophoretic mobility supershift assay, keratinocyte, PMID 17159910
Irf1 interacts with Ccl5 (physical association). electrophoretic mobility supershift assay, macrophage, ascites, PMID 16707500; unspecified method, PMID 15860458; electrophoretic mobility supershift assay, fibroblast, embryonic fibroblast cell line, PMID 10926836; electrophoretic mobility supershift assay, dendritic cell, bone marrow, PMID 21036898
Irf1 interacts with Ccl5 (physical association; Ccl5 dna). electrophoretic mobility supershift assay, macrophage, ascites, PMID 16707500; unspecified method, PMID 15860458; electrophoretic mobility supershift assay, fibroblast, embryonic fibroblast cell line, PMID 10926836; electrophoretic mobility supershift assay, dendritic cell, bone marrow, PMID 21036898
Irf1 interacts with Ccl5 (transcriptional regulation; Ccl5 dna). electrophoretic mobility shift assay, peritoneal macrophage, peritoneum, PMID 15860458; chromatin immunoprecipitation assays, peritoneal macrophage, peritoneum, PMID 15860458
Irf1 interacts with Cxcl10 (physical association; Cxcl10 dna). chromatin immunoprecipitation assay, macrophage, bone marrow, PMID 26938778
Irf1 interacts with Evl (physical association; Evl dna). chromatin immunoprecipitation assay, macrophage, bone marrow, PMID 26938778
Irf1 interacts with Gbp2 (transcriptional regulation; Gbp2 dna). chromatin immunoprecipitation assays, PMID 17293456
Irf1 interacts with Hdac1 (physical association; Irf1 dna). chromatin immunoprecipitation assays, stem cell, blastocyst, PMID 16940178
Irf1 interacts with Il10 (physical association; Il10 dna). chromatin immunoprecipitation assay, lymphocyte, spleen, PMID 28166218
Irf1 interacts with Il23a (transcriptional regulation; Il23a dna). electrophoretic mobility supershift assay, macrophage, bone marrow, PMID 21097874; chromatin immunoprecipitation assay, macrophage, bone marrow, PMID 21097874
Irf1 interacts with Il27 (physical association; Il27 dna). unspecified method, PMID 17227910; electrophoretic mobility supershift assay, macrophage, ascites, PMID 17227910; chromatin immunoprecipitation assays, peritoneal macrophage, PMID 17227910; chromatin immunoprecipitation assay, peritoneal macrophage, peritoneum, PMID 20435892
Irf1 interacts with Il27 (physical association; Irf1 dna, Il27 dna). unspecified method, PMID 17227910; electrophoretic mobility supershift assay, macrophage, ascites, PMID 17227910; chromatin immunoprecipitation assays, peritoneal macrophage, PMID 17227910; chromatin immunoprecipitation assay, peritoneal macrophage, peritoneum, PMID 20435892
Irf1 interacts with Irf8 (physical association). coimmunoprecipitation, macrophage, ascites, PMID 15489234; anti bait coimmunoprecipitation, macrophage, ascites, PMID 19487420
Irf1 interacts with Irf8 (physical association; Irf1 dna). coimmunoprecipitation, macrophage, ascites, PMID 15489234; anti bait coimmunoprecipitation, macrophage, ascites, PMID 19487420
Irf1 interacts with Irf8 (physical association; Irf8 dna). electrophoretic mobility supershift assay, lens, PMID 10364426
Irf1 interacts with Myd88 (physical association; Irf1 dna). anti tag coimmunoprecipitation, embryonic kidney cell line, PMID 17273999
Irf1 interacts with Myd88 (physical association; Myd88 dna). electrophoretic mobility supershift assay, myeloblast, myelocytic leukemia cell line, PMID 7567467
Irf1 interacts with Nfkb1 (physical association; Irf1 dna). electrophoretic mobility supershift assay, macrophage, ascites, PMID 19556165
Irf1 interacts with Nos2 (physical association; Irf1 dna, Nos2 dna). electrophoretic mobility shift assay, macrophage, ascites, PMID 12902503; unspecified method, PMID 8649986; unspecified method, PMID 15063806; electrophoretic mobility supershift assay, macrophage, ascites, PMID 19556165; electrophoretic mobility supershift assay, macrophage, ascites, PMID 10975815; electrophoretic mobility supershift assay, macrophage, ascites, PMID 10882409; electrophoretic mobility supershift assay, microglial cell, cerebral cortex, PMID 12754213
Irf1 interacts with Nos2 (physical association; Nos2 dna). electrophoretic mobility shift assay, macrophage, ascites, PMID 12902503; unspecified method, PMID 8649986; unspecified method, PMID 15063806; electrophoretic mobility supershift assay, macrophage, ascites, PMID 19556165; electrophoretic mobility supershift assay, macrophage, ascites, PMID 10975815; electrophoretic mobility supershift assay, macrophage, ascites, PMID 10882409; electrophoretic mobility supershift assay, microglial cell, cerebral cortex, PMID 12754213
Irf1 interacts with Ptgs2 (physical association; Irf1 dna, Ptgs2 dna). unspecified method, PMID 10859338; affinity chromatography technology, macrophage, ascites, PMID 12537697; electrophoretic mobility supershift assay, peritoneal macrophage, PMID 12537697
Irf1 interacts with Ptgs2 (transcriptional regulation; Ptgs2 dna). affinity chromatography technology, macrophage, ascites, PMID 10859338; electrophoretic mobility supershift assay, peritoneal macrophage, peritoneum, PMID 10859338
Irf1 interacts with Sell (physical association; Irf1 dna, Sell dna). chromatin immunoprecipitation assays, T cell, T-cell lymphoma cell, PMID 19041738
Irf1 interacts with Stat3 (physical association; Irf1 dna). chromatin immunoprecipitation assays, fibroblast, embryonic fibroblast cell line, PMID 19282476
Irf1 interacts with Stat6 (physical association; Irf1 dna). unspecified method, PMID 11342426; electrophoretic mobility supershift assay, macrophage, ascites, PMID 19556165
Irf1 interacts with Tlr9 (physical association; Irf1 dna, Tlr9 dna). unspecified method, PMID 16301648; electrophoretic mobility supershift assay, macrophage, ascites, PMID 16301648
Irf1 interacts with Tnf (transcriptional regulation; Tnf dna). chromatin immunoprecipitation assays, macrophage, ascites, PMID 18802049
Irf1 physically interacts with Ifi47 (physical interaction; Ifi47 dna). electrophoretic mobility supershift assay, fibroblast, PMID 8972906
Irf1 physically interacts with Irf8 (physical interaction). coimmunoprecipitation, macrophage, ascites, PMID 12429737; bimolecular fluorescence complementation, fibroblast, PMID 16183743
Irf1 physically interacts with Nfkb1 (physical interaction; Irf1 as promoter). electrophoretic mobility supershift assay, macrophage, ascites, PMID 12595462
Irf1 physically interacts with Pias3 (physical interaction). two hybrid, PMID 12387893; anti tag coimmunoprecipitation, kidney cell line, PMID 12387893
Irf1 physically interacts with Stat5a (physical interaction). affinity chromatography technology, B cell, B-lymphocyte, PMID 8683142
Irf1 physically interacts with Stat6 (physical interaction). affinity chromatography technology, B cell, B-lymphocyte, PMID 8683142
Irf9 interacts with Irf1 (physical association; Irf9 dna). electrophoretic mobility supershift assay, macrophage, ascites, PMID 8990168
NFKB1 interacts with Irf1 (physical association; Irf1 dna). electrophoretic mobility supershift assay, T cell, T-lymphocyte cell line, PMID 8321202
Phosphorylation of Irf1 by CHUK (phosphorylation reaction; CHUK as enzyme, Irf1 as enzyme target). in-gel kinase assay, PMID 20200270
Polr2f physically interacts with Irf1 (physical interaction). anti bait coimmunoprecipitation, macrophage, bone marrow, PMID 17293456
Rela physically interacts with Irf1 (physical interaction). two hybrid, PMID 11399519; coimmunoprecipitation, macrophage, ascites, PMID 10356322
Rsad2 interacts with Irf1 (physical association; Rsad2 dna). electrophoretic mobility supershift assay, PMID 20308629
STAT1 physically interacts with Irf1 (physical interaction). electrophoretic mobility supershift assay, PMID 11909852
Socs1 interacts with Irf1 (physical association). unspecified method, PMID 10820262; electrophoretic mobility supershift assay, fibroblast, embryonic fibroblast cell line, PMID 10820262
Stat1 interacts with Irf1 (physical association). electrophoretic mobility supershift assay, fibroblast cell line, PMID 10666420; unspecified method, PMID 11342426; electrophoretic mobility shift assay, fibroblast, embryonic fibroblast cell line, PMID 11342426; chromatin immunoprecipitation assays, dendritic cell, bone marrow, PMID 19075017; electrophoretic mobility supershift assay, macrophage, ascites, PMID 19556165; chromatin immunoprecipitation assay, fibroblast, embryonic fibroblast cell line, PMID 24413774
Stat1 interacts with Irf1 (physical association; Irf1 dna). electrophoretic mobility supershift assay, fibroblast cell line, PMID 10666420; unspecified method, PMID 11342426; electrophoretic mobility shift assay, fibroblast, embryonic fibroblast cell line, PMID 11342426; chromatin immunoprecipitation assays, dendritic cell, bone marrow, PMID 19075017; electrophoretic mobility supershift assay, macrophage, ascites, PMID 19556165; chromatin immunoprecipitation assay, fibroblast, embryonic fibroblast cell line, PMID 24413774
Tap1 interacts with Irf1 (physical association; Tap1 dna). electrophoretic mobility supershift assay, macrophage, bone marrow, PMID 14735146; unspecified method, PMID 15240699; electrophoretic mobility shift assay, macrophage, bone marrow, PMID 14735146
Tlr3 interacts with Irf1 (physical association; Tlr3 dna). electrophoretic mobility supershift assay, macrophage, ascites, PMID 12672806; unspecified method, PMID 12672806